benzyloxyresorufin
Rattus norvegicus, Comparative Toxicogenomics Database, MeSH C057754

Interactions in context:
- CYP1A2 protein results in decreased alkylation of benzyloxyresorufin (PMID 11911841)
- CYP2B1 protein results in decreased alkylation of benzyloxyresorufin (PMID 11911841)

Effects on cell and tissue processes:
- [beta-Naphthoflavone results in increased xenobiotic catabolic process] which results in increased metabolism of benzyloxyresorufin, in Liver, Microsomes (PMID 9929512)
- [Clofibrate results in increased xenobiotic catabolic process] which results in increased metabolism of benzyloxyresorufin, in Liver, Microsomes (PMID 9929512)
- [Isoniazid results in increased xenobiotic catabolic process] which results in increased metabolism of benzyloxyresorufin, in Liver, Microsomes (PMID 9929512)
- [Methylcholanthrene results in increased xenobiotic catabolic process] which results in increased metabolism of benzyloxyresorufin, in Liver, Microsomes (PMID 9929512)
- [Phenobarbital results in increased xenobiotic catabolic process] which results in increased metabolism of benzyloxyresorufin, in Liver, Microsomes (PMID 9929512)
- [Pregnenolone Carbonitrile results in increased xenobiotic catabolic process] which results in increased metabolism of benzyloxyresorufin, in Liver, Microsomes (PMID 9929512)
